trans-Hexadec-2-enoyl-[acp] (Homo sapiens): relations recorded in Recon X
These relations were computed from reaction records, so a cited paper may support only one of the underlying steps.

trans-Hexadec-2-enoyl-[acp] is produced from palmitoyl-[acyl-carrier protein] [PMID 7567999].
trans-Hexadec-2-enoyl-[acp] is used to produce palmitoyl-[acyl-carrier protein] [PMID 7567999].